Category: Stomach Carcinoma
Organism: Homo sapiens
Source: DisGeNet, disease

Members (21):
- APC, ATM, ATR, AXIN2, BRAF, CASP10, CDH1, ERBB2, ERBB3, FGFR2, IRF1, KLF6, KRAS, MET, MUTYH, PIK3CA, POLE, STK11, TCHP, TFF1, UBR5